Ortholog: dichlorochromopyrrolate synthase / catalase
KEGG ortholog K19885
Symbol: rebD
EC: 1.21.98.2, 1.11.1.6

Reactions catalysed
4 2-Imino-3-(7-chloroindol-3-yl)propanoate + Oxygen <=> 2 3,4-Bis(7-chloroindol-3-yl)pyrrole-2,5-dicarboxylate + 2 Ammonia + 2 H2O (R09566)

Pathways
Staurosporine biosynthesis (map00404)
Metabolic pathways (map01100)
Biosynthesis of secondary metabolites (map01110)

Modules
Rebeccamycin biosynthesis, tryptophan => rebeccamycin (M00789)
